Ester hydrolase C11orf54 homolog (gene C29H11orf54, UniProt Q2HJH3, BMDBP01067)

Organism: Bos taurus
Type: enzyme
EC: 4.1.1.34
General function: Involved in hydrolase activity, acting on ester bonds
Specific function: Exhibits ester hydrolase activity on the substrate p-nitrophenyl acetate.

Associated metabolites
Zinc